Reaction: 2,4,6-trinitrotoluene (MNXM1094296) + 2 NADH (MNXM10) + 2 H(+) (MNXM1) = 4-hydroxylamino-2,6-dinitrotoluene (MNXM1803) + 2 NAD(+) (MNXM8) + H2O (WATER)
Mass and charge balanced.
Compounds:
- 2,4,6-trinitrotoluene (MNXM1094296; chebi:46053), C7H5N3O6, charge 0, SMILES CC1=C([N+](=O)[O-])C=C([N+](=O)[O-])C=C1[N+](=O)[O-]
- NADH (MNXM10; chebi:57945), C21H27N7O14P2, charge -2, SMILES NC(=O)C1=CN([C@@H]2O[C@H](COP(=O)([O-])OP(=O)([O-])OC[C@H]3O[C@@H](N4C=NC5=C4N=CN=C5N)[C@H](O)[C@@H]3O)[C@@H](O)[C@H]2O)C=CC1
- H(+) (MNXM1; mnx:PROTON), H, charge 1, SMILES [H+]
- 4-hydroxylamino-2,6-dinitrotoluene (MNXM1803; chebi:20408), C7H7N3O5, charge 0, SMILES CC1=C([N+](=O)[O-])C=C(NO)C=C1[N+](=O)[O-]
- NAD(+) (MNXM8; chebi:57540), C21H26N7O14P2, charge -1, SMILES NC(=O)C1=CC=C[N+]([C@@H]2O[C@H](COP(=O)([O-])OP(=O)([O-])OC[C@H]3O[C@@H](N4C=NC5=C4N=CN=C5N)[C@H](O)[C@@H]3O)[C@@H](O)[C@H]2O)=C1
- H2O (WATER; mnx:WATER), H2O, charge 0, SMILES [H]O[H]

The same reaction in each source database:
- KEGG: Trinitrotoluene + 2 NADH + 2 H+ <=> 4-Hydroxylamino-2,6-dinitrotoluene + 2 NAD+ + H2O
- Rhea: 2,4,6-trinitrotoluene + 2 NADH + 2 H(+) = 4-hydroxylamino-2,6-dinitrotoluene + 2 NAD(+) + H2O
- ModelSEED: 2 NADH + 2 H+ + Trinitrotoluene = H2O + 2 NAD + 4-Hydroxylamino-2,6-dinitrotoluene

Names: R08017
EC numbers: 1.-.-.-
Source identifiers: KEGG R08017, Rhea 80095, ModelSEED rxn07807
MetaNetX MNXR111600
